microRNA: hsa-miR-4667-5p
Species: Homo sapiens
Database: miRTarBase
Content: experimentally tested microRNA to target interactions; genes are those of the organism named

Weak evidence from HITS-CLIP, PMID 19536157 (4):
FAM193A GPR26 TRMT5 INSIG2

Weak evidence from HITS-CLIP, PMID 23313552 (12):
GXYLT2, TSPYL1, NR2F6, TBC1D13, RNF144B, DCAF16, ZBTB46, CYBRD1, ANGEL1, MOB3A, SLC10A6, RIMKLB

Weak evidence from HITS-CLIP, PMID 23706177 (2):
- EVC (EvC ciliary complex subunit 1)
- TET3 (tet methylcytosine dioxygenase 3)

Weak evidence from HITS-CLIP, PMID 23824327 (13):
- TBX2 (T-box transcription factor 2)
- FAM167B (family with sequence similarity 167 member B)
- C8orf17 (chromosome 8 putative open reading frame 17)
- NLRC3 (NLR family CARD domain containing 3)
- RASA4 (RAS p21 protein activator 4)
- BMP7 (bone morphogenetic protein 7)
- LAT2 (linker for activation of T cells family member 2)
- MOB1B (MOB kinase activator 1B)
- TLX1 (T cell leukemia homeobox 1)
- HEXA (hexosaminidase subunit alpha)
- CCNF (cyclin F)
- SYNJ2BP (synaptojanin 2 binding protein)
- CBS (cystathionine beta-synthase)

Weak evidence from HITS-CLIP, PMID 27418678 (1):
- KLHL3 (kelch like family member 3)

Weak evidence from HITS-CLIP, PMID 28735896 (2):
LHFPL4, MAN2B2

Weak evidence from PAR-CLIP, PMID 20371350 (12):
AGO2, CDCP1, CDT1, EIF4A2, HNRNPAB, KLK10, MIDN, NAT10, PCSK9, PPFIA4, RGS19, SP1

Weak evidence from PAR-CLIP, PMID 21572407 (2):
PHF8 SKI

Weak evidence from PAR-CLIP, PMID 22012620 (3):
- TRIM71 (tripartite motif containing 71)
- AR (androgen receptor)
- ADRA2B (adrenoceptor alpha 2B)

Weak evidence from PAR-CLIP, PMID 22100165 (6):
- CHD7 (chromodomain helicase DNA binding protein 7)
- KCNN3 (potassium calcium-activated channel subfamily N member 3)
- NCEH1 (neutral cholesterol ester hydrolase 1)
- RGS6 (regulator of G protein signaling 6)
- SFRP1 (secreted frizzled related protein 1)
- WBP1L (WW domain binding protein 1 like)

Weak evidence from PAR-CLIP, PMID 22291592 (2):
ADAMTS14, DPY19L1

Weak evidence from PAR-CLIP, PMID 23446348 (8):
KIF18B, RTL8A, CERS2, CDKN1B, GIGYF1, PPP1R9B, NDUFA12, SPRING1

Weak evidence from PAR-CLIP, PMID 23592263 (14):
CLSTN1 SLC47A1 EFNA1 PEX6 IFNLR1 B3GALNT2 UBE4A HDAC5 IP6K1 VPS35 UNC5B PSMD3 PER3 UNC13A

Weak evidence from PAR-CLIP, PMID 24398324 (2):
- USH1G (USH1 protein network component sans)
- ZNF385A (zinc finger protein 385A)

Weak evidence from PAR-CLIP, PMID 26701625 (13):
DAB2IP, DDA1, FAM53C, GTPBP2, MLLT1, NCS1, NECTIN1, NR1H2, PGAM1, PKMYT1, RGP1, TOR2A, ZNF251

Weak evidence from PAR-CLIP, PMID 27292025 (7):
- USP2 (ubiquitin specific peptidase 2)
- MDK (midkine)
- RNF126 (ring finger protein 126)
- MYBL2 (MYB proto-oncogene like 2)
- GDE1 (glycerophosphodiester phosphodiesterase 1)
- GPRC5B (G protein-coupled receptor class C group 5 member B)
- GPRC5C (G protein-coupled receptor class C group 5 member C)
